Reaction: reduced [NADPH--hemoprotein reductase] (MNXM1090405) + phylloquinone (MNXM1364296) + O2 (MNXM735438) = oxidized [NADPH--hemoprotein reductase] (MNXM1090406) + omega-hydroxyphylloquinone (MNXM728829) + H2O (WATER)
Not balanced or not checked.
Compounds:
- reduced [NADPH--hemoprotein reductase] (MNXM1090405; rheaG:11964)
- phylloquinone (MNXM1364296; chebi:18067), C31H46O2, charge 0, SMILES CC1=C(C/C=C(\C)CCC[C@H](C)CCC[C@H](C)CCCC(C)C)C(=O)C2=C(C=CC=C2)C1=O
- O2 (MNXM735438; chebi:15379), O2, charge 0, SMILES O=O
- oxidized [NADPH--hemoprotein reductase] (MNXM1090406; rheaG:11965)
- omega-hydroxyphylloquinone (MNXM728829; chebi:78276), C31H46O3, charge 0, SMILES CC1=C(C/C=C(\C)CCC[C@H](C)CCC[C@H](C)CCCC(C)CO)C(=O)C2=C(C=CC=C2)C1=O
- H2O (WATER; mnx:WATER), H2O, charge 0, SMILES [H]O[H]

The same reaction in each source database:
- Rhea: phylloquinone + reduced [NADPH--hemoprotein reductase] + O2 = omega-hydroxyphylloquinone + oxidized [NADPH--hemoprotein reductase] + H2O + H(+)

Names: phylloquinone omega-hydroxylase
EC numbers: 1.14.14.78 (phylloquinone omega-hydroxylase)
Source identifiers: Rhea 41516
MetaNetX MNXR168016
